PI3K/Akt Pathway: Emerging Roles in Skin Homeostasis and a Group of Non-Malignant Skin Disorders
The PI3K/Akt Pathway: Emerging Roles in Skin Homeostasis and a Group of Non-Malignant Skin Disorders. Yan Teng, et al. Cells. 2021 May;10(5):1219. PMC8156939, F2

The PI3K/Akt signaling pathway and a group of non-malignant skin disorders; IGF-1, insulin-like growth factors-1; IRS-1/2,insulin receptor substrate-1/2; AKT, protein kinase B; IGF-1, insulin-like growth factors-1; IRS-1/2,insulin receptor substrate-1/2; FoxO1, Forkhead box O1; GSK3, glycogen synthase kinase 3; GPCR, G-protein-coupled receptors; IRS-1/2,insulin receptor substrate-1/2; IKK, IkB-kinase; MAD1, MAX dimerization protein 1; MDM2, murine double minute 2; MLK3, mixed lineage kinase 3; mTORC1/2, mTOR complex 1/2; PDK1, phosphoinositide-dependent protein kinase 1; PI3K, phosphatidylinositol 3-kinase; PIP2, phosphatidylinositol 4,5-biphosphate; PIP3, phosphatidylinositol 3,4,5-triphosphate; PTEN, Phosphatase and tensin homologue; RTK, receptor tyrosine kinases; SREBP, sterol regulatory element-binding proteins; TSC1/2, tuberous sclerosis complex 1/2; AGA, Androgenic alopecia.

Candidate Homo sapiens genes, from OCR of the figure and alias matching: IGF1, IRS1, BAD, MDM2, AGA, PTEN, PDK1, TSC2, TSC1, MYC
